A compound

## Properties
- Formula: C27H26FNO3
- Exact mass: 431.1897
- Mol weight: 431.4986

Name of this compound: Glenvastatin
KEGG compound C11699
Also called: HR 780

## Cross-references
- CAS: 122254-45-9
- PubChem: 13864
- ChEBI: 5597
- NIKKAJI: J271.491D
